EC 4.2.1.164: dTDP-4-dehydro-2,6-dideoxy-D-glucose 3-dehydratase

Reaction catalysed:
- dTDP-4-dehydro-2,6-dideoxy-alpha-D-glucose + 2 reduced [2Fe-2S]-[ferredoxin] + 2 H(+) = dTDP-4-dehydro-2,3,6-trideoxy-alpha-D-hexopyranose + 2 oxidized [2Fe-2S]-[ferredoxin] + H2O
Other names: TDP-4-keto-2,6-dideoxy-D-glucose 3-dehydrase
Comments:
- The enzyme, isolated from the bacterium Saccharopolyspora spinosa, participates in the biosynthesis of forosamine.
Class: Lyases (EC 4.-.-.-) > Carbon-oxygen lyases (EC 4.2.-.-) > Hydro-lyases (EC 4.2.1.-)
Rhea reactions: dTDP-4-dehydro-2,6-dideoxy-alpha-D-glucose + 2 reduced [2Fe-2S]-[ferredoxin] + 2 H(+) = dTDP-4-dehydro-2,3,6-trideoxy-alpha-D-hexopyranose + 2 oxidized [2Fe-2S]-[ferredoxin] + H2O (RHEA:49140)
Cofactors recorded on its proteins: pyridoxal 5'-phosphate (1)

Swiss-Prot proteins (1 in 1 organisms):
- Saccharopolyspora spinosa: spnQ (Q9ALN8)
